ABHD17C: pathway-derived functional interactions
Reactome functional interaction network. Organism: Homo sapiens.

- ABHD17C is functionally linked, without direction, to [catalysis, inhibition] HRAS, KRAS, NRAS.
- ABHD17C is functionally linked, without direction, to [same reaction] ABHD17A, ABHD17B, LYPLA1.